MNXR170145: reaction in the MetaNetX namespace

Reaction: hydrogen sulfide (MNXM1366460) + O-succinyl-L-serine (MNXM745086) = succinate (MNXM25) + L-cysteine (MNXM738068)
Mass and charge balanced.

The same reaction in each source database:
- Rhea 53816: O-succinyl-L-serine + hydrogen sulfide = L-cysteine + succinate
